Pathway figure: Role of Radiation-induced TGF-beta Signaling in Cancer Therapy
Paper: Role of Radiation-induced TGF-beta Signaling in Cancer Therapy. Horatiu C. Dancea, et al. Mol Cell Pharmacol. ;1(1):44-56. PMC2844640, Figure 3
Possible Homo sapiens genes, matched automatically to the figure's text: BAX, SMAD4, SMAD7

Caption: As a negative feedback mechanism, radiation-induced TGF-β, elevates the expression of SMAD7, which blocks the activity of this pathway. TIEG2 (also known as KLF11) is a tumor suppressor gene that causes repression of SMAD7 expression and can be a useful target for adjuvant radiotherapy to harness the negative growth effects of TGF-β signaling pathway. Thus, over expression of TIEG2 will drive the TGF-β pathway towards the growth suppressive functions and enhance the radiation response.
